# diarsenic trioxide
Type: chemical
Organism: Homo sapiens
Identifier: CHEBI:30621

Targets:
diarsenic trioxide (chemical) down-regulates the activity of PIN1 by chemical inhibition. PMID 30093655
diarsenic trioxide (chemical) destabilizes PML-RARalpha (fusion protein) by chemical inhibition. PMID 24344243